Lipoic acid metabolism (pathway)

ModelSEED model template for Gram-positive bacteria, version 7. Each reaction is followed by the functional roles that bring it into a model.

Octanoyl-ACP + Apoprotein => H+ + ACP + Protein N6-(octanoyl)lysine (rxn07580; conditional)
ATP + Lipoate => PPi + Lipoyl-AMP (rxn07584; conditional)
  requires: Lipoate-protein ligase A
Lipoyl-AMP + Apoprotein <=> AMP + 2 H+ + Protein N6-(lipoyl)lysine (rxn07585; conditional)
ATP + (R)-Lipoic acid => PPi + Lipoyl-AMP (rxn15699; conditional)
  requires: Lipoate-protein ligase A OR Lipoate-protein ligase A type 2 OR Lipoate-protein ligase A, C-terminal 25 percent OR biotin/lipoate A/B protein ligase